# hsa-miR-5697

Organism: Homo sapiens
Source: miRTarBase
Content: experimentally tested microRNA to target interactions; genes are those of the organism named

Weak evidence from HITS-CLIP, PMID 19536157 (5):
CCDC152, DIP2A, EXO5, WWC1, XPNPEP3

Weak evidence from HITS-CLIP, PMID 23313552 (9):
- ACBD5 (acyl-CoA binding domain containing 5)
- CEMIP2 (cell migration inducing hyaluronidase 2)
- GPN2 (GPN-loop GTPase 2)
- HYCC2 (hyccin PI4KA lipid kinase complex subunit 2)
- ISG20L2 (interferon stimulated exonuclease gene 20 like 2)
- MTMR12 (myotubularin related protein 12)
- ORAI2 (ORAI calcium release-activated calcium modulator 2)
- UBE2H (ubiquitin conjugating enzyme E2 H)
- YTHDF1 (YTH N6-methyladenosine RNA binding protein F1)

Weak evidence from HITS-CLIP, PMID 23824327 (34):
- FAXC (failed axon connections homolog, metaxin like GST domain containing)
- NMNAT1 (nicotinamide nucleotide adenylyltransferase 1)
- RBM48 (RNA binding motif protein 48)
- ARHGEF39 (Rho guanine nucleotide exchange factor 39)
- TUBGCP5 (tubulin gamma complex component 5)
- H2BC11 (H2B clustered histone 11)
- SIGLEC9 (sialic acid binding Ig like lectin 9)
- RGS17 (regulator of G protein signaling 17)
- HPSE (heparanase)
- GTF2H2 (general transcription factor IIH subunit 2)
- GTF2H2C (GTF2H2 family member C)
- NUS1 (NUS1 dehydrodolichyl diphosphate synthase subunit)
- NKX2-1 (NK2 homeobox 1)
- PDE4C (phosphodiesterase 4C)
- ICA1L (islet cell autoantigen 1 like)
- PTAFR (platelet activating factor receptor)
- PDCD4 (programmed cell death 4)
- THAP1 (THAP domain containing 1)
- PLPP3 (phospholipid phosphatase 3)
- LATS1 (large tumor suppressor kinase 1)
- DNAAF10 (dynein axonemal assembly factor 10)
- CYB5A (cytochrome b5 type A)
- DSTYK (dual serine/threonine and tyrosine protein kinase)
- PURB (purine rich element binding protein B)
- C1orf50 (chromosome 1 open reading frame 50)
- LRRC27 (leucine rich repeat containing 27)
- CAMK1D (calcium/calmodulin dependent protein kinase ID)
- PGBD4 (piggyBac transposable element derived 4)
- SPIC (Spi-C transcription factor)
- SLC1A5 (solute carrier family 1 member 5)
- SLC35B3 (solute carrier family 35 member B3)
- INTU (inturned planar cell polarity protein)
- GLTP (glycolipid transfer protein)
- ANGEL1 (angel homolog 1)

Weak evidence from HITS-CLIP, PMID 27418678 (1):
TNFSF10

Weak evidence from HITS-CLIP, PMID 28735896 (2):
SEC14L6, PCK1

Weak evidence from PAR-CLIP, HITS-CLIP, PMID 21572407 (1):
- UBR3 (ubiquitin protein ligase E3 component n-recognin 3)

Weak evidence from PAR-CLIP, PMID 20371350 (15):
ATP2B1, BMAL2, BMP2K, CCNT1, HAUS8, HRH2, NSA2, RO60, RPL37, SDE2, STRADB, TBC1D13, WNK1, ZDHHC18, ZNF460

Weak evidence from PAR-CLIP, PMID 21572407 (21):
KIAA0408, SLC25A36, ZNF608, RPL9, PDCD10, ALG1, PHAF1, SESN2, RHOQ, EPC2, MAN2A1, CYP26B1, TSC22D2, SFPQ, KLHL15, MTCL3, CHAC1, GSK3B, VANGL2, SNX5, EPB41L3

Weak evidence from PAR-CLIP, PMID 22012620 (8):
MAP1B, ZNF451, TOB1, B3GALT5, SLC5A3, SLC9A7, HAUS3, WDR97

Weak evidence from PAR-CLIP, PMID 22100165 (6):
ZC3HAV1L AVPR1A ZNF772 MAPK6 ARMH4 LIFR

Weak evidence from PAR-CLIP, PMID 23446348 (12):
- ATG12 (autophagy related 12)
- CCND2 (cyclin D2)
- DEPDC1 (DEP domain containing 1)
- DNAJA1 (DnaJ heat shock protein family (Hsp40) member A1)
- E2F7 (E2F transcription factor 7)
- FGF2 (fibroblast growth factor 2)
- NABP1 (nucleic acid binding protein 1)
- PMAIP1 (phorbol-12-myristate-13-acetate-induced protein 1)
- RPL4 (ribosomal protein L4)
- TCF23 (transcription factor 23)
- TNRC6B (trinucleotide repeat containing adaptor 6B)
- ZBTB18 (zinc finger and BTB domain containing 18)

Weak evidence from PAR-CLIP, PMID 23592263 (21):
- CARD10 (caspase recruitment domain family member 10)
- CES2 (carboxylesterase 2)
- CD55 (CD55 molecule (Cromer blood group))
- CTNS (cystinosin, lysosomal cystine transporter)
- ZNF426 (zinc finger protein 426)
- BLOC1S2 (biogenesis of lysosomal organelles complex 1 subunit 2)
- CKS2 (CDC28 protein kinase regulatory subunit 2)
- SLC26A2 (solute carrier family 26 member 2)
- ZBTB45 (zinc finger and BTB domain containing 45)
- TET3 (tet methylcytosine dioxygenase 3)
- TNRC6A (trinucleotide repeat containing adaptor 6A)
- TAF13 (TATA-box binding protein associated factor 13)
- KPNA2 (karyopherin subunit alpha 2)
- EDEM3 (ER degradation enhancing alpha-mannosidase like protein 3)
- PLEKHA1 (pleckstrin homology domain containing A1)
- SACS (sacsin molecular chaperone)
- ADM (adrenomedullin)
- UQCR11 (ubiquinol-cytochrome c reductase, complex III subunit XI)
- GTF2A1 (general transcription factor IIA subunit 1)
- LOXL2 (lysyl oxidase like 2)
- CREBRF (CREB3 regulatory factor)

Weak evidence from PAR-CLIP, PMID 24398324 (7):
ADAM17, CHEK2, CREBZF, FRAT2, MAT2A, MTDH, RNF6

Weak evidence from PAR-CLIP, PMID 26701625 (9):
- ADGRG7 (adhesion G protein-coupled receptor G7)
- NCEH1 (neutral cholesterol ester hydrolase 1)
- HSPA8 (heat shock protein family A (Hsp70) member 8)
- NOS1AP (nitric oxide synthase 1 adaptor protein)
- FBRS (fibrosin)
- NIP7 (nucleolar pre-rRNA processing protein NIP7)
- NEMP2 (nuclear envelope integral membrane protein 2)
- KCTD20 (potassium channel tetramerization domain containing 20)
- C22orf39 (chromosome 22 open reading frame 39)

Weak evidence from PAR-CLIP, PMID 27292025 (21):
- C11orf98 (chromosome 11 open reading frame 98)
- C3 (complement C3)
- CDC14B (cell division cycle 14B)
- ECHDC3 (enoyl-CoA hydratase domain containing 3)
- GJC1 (gap junction protein gamma 1)
- GMEB1 (glucocorticoid modulatory element binding protein 1)
- KIF3A (kinesin family member 3A)
- MARVELD3 (MARVEL domain containing 3)
- METTL2B (methyltransferase 2B, tRNA N3-cytidine)
- MSRB2 (methionine sulfoxide reductase B2)
- PROSER2 (proline and serine rich 2)
- RABL3 (RAB, member of RAS oncogene family like 3)
- SLC43A2 (solute carrier family 43 member 2)
- SPIB (Spi-B transcription factor)
- THAP6 (THAP domain containing 6)
- TIPE1 (TNF alpha induced protein 8 like 1)
- TLR10 (toll like receptor 10)
- TOR1AIP1 (torsin 1A interacting protein 1)
- TPMT (thiopurine S-methyltransferase)
- TXNL4A (thioredoxin like 4A)
- ZNF669 (zinc finger protein 669)
